all-trans-4-Hydroxyretinoic acid (cpd16475) in ModelSEED biochemistry

formula C20H27O3, charge -1, mass 315.0; SMILES CC1=C(/C=C/C(C)=C/C=C/C(C)=C/C(=O)[O-])C(C)(C)CCC1O; InChIKey KGUMXGDKXYTTEY-FRCNGJHJSA-M

Synonyms: (2E,4E,6E,8E)-3,7-dimethyl-9-(2,6,6-trimethyl-3-hydroxy-1-cyclohexen-1-yl)-2,4,6,8-nonatetraenoate; (2E,4E,6E,8E)-9-(3-hydroxy-2,6,6-trimethyl-1-cyclohexenyl)-3,7-dimethyl-nona-2,4,6,8-tetraenoate; (7E,9E,11E,13E)-4-hydroxyretinoic acid; 4-hydroxy-(7E,9E,11E,13E)-retinoate; 4-hydroxy-15-oxidoretinal; 4-hydroxy-all-trans-retinoate; all-trans-4-hydroxyretinoate

KEGG C16677; ChEBI 134178; BiGG hretn

Formed in:
- NADPH + O2 + H+ + Tretin M => H2O + NADP + all-trans-4-Hydroxyretinoic acid (rxn11902, EC 1.14.14.1)
- O2 + Tretin M + reduced [NADPH--hemoprotein reductase] <=> H2O + H+ + all-trans-4-Hydroxyretinoic acid + oxidized [NADPH--hemoprotein reductase] (rxn53232)
Consumed in:
- UDPglucuronate + all-trans-4-Hydroxyretinoic acid <=> UDP + H+ + 4-hydroxy-4-O-(beta-D-glucuronide)-all-trans-retinoate (rxn53965)